Pathway figure: CXCL10/IP-10 in Infectious Diseases Pathogenesis and Potential Therapeutic Implications
Paper: CXCL10/IP-10 in Infectious Diseases Pathogenesis and Potential Therapeutic Implications. Mingli Liu, et al. Cytokine Growth Factor Rev. ;22(3):121-130. PMC3203691, Fig.3
Candidate Homo sapiens genes, from OCR of the figure and alias matching: CXCL9, CD4, IFNG, ICAM1

Caption: Endothelial cell, astrocytes and microglia are a prominent source of CXCL10 and CXCL9. 1) Through T cells sequestration [-, ]. CXCL10 could attract activated T cells and mediate Th1-type response, characterized by the sequestration of monocytes and T cells (mainly CD8+) in cerebral microvessels. Granule exocytosis and Fas/Fas ligand activation pathways are two distinct mechanisms involved in the death of brain endothelial cells by CD8+ lymphocytes. 2)Through NK cell sequestration [-], NK cells mediate direct cytotoxic activity or reconstitution of capacity of T cells to migrate in response to CXCL10 to the CNS. 3) Through upregulation of ICAM-1 on brain microvascular endothelial cells [], LTα and IFN-γ are required for P.berghei ANKA(PbA)-induced endothelial ICAM-1 up regulation, increased in cytoadherence of sequestration of parasitized RBC (pRBC) to the endothelium of cerebral vessels, resulting in hypoxia, hemorrhage and pathology representing another potential mechanism of CM pathogenesis.
